Different Pathways of Senescence Induction Following Myocardial Infarction (MI)
The Yin and Yang of Cellular Senescence in Ischemia-Induced Myocardial Injury. Rosalie Wolff von Gudenberg, et al. Trends Cardiovasc Med. 2025 Dec 19;NA(NA). PMC12832129, F2

a Autocrine signaling perpetuates senescence in surrounding cells by releasing SASP factors. b Oxidative stress following ischemic injury triggers the formation of Telomere-Associated Foci (TAF) and induces telomere dysfunction. c Drp1 (dynamin-related protein 1) activation in response to ischemia-reperfusion leads to mitochondrial fragmentation. d Following ischemic injury, the stress kinase p38MAPK pathway is activated, leading to an increase in nuclear factor-κB (NF-κB) activity, inducing the expression of SASP factors. e The augmented expression of the transcription factor GATA4 in response to DNA damage enhances production of the senescence-associated secretory phenotype (SASP) factors. f MicroRNAs play a key role in regulating cardiac senescence. miR-18a is upregulated following myocardial infarction (MI), inhibiting autophagy and activating the Akt/mTOR pathway, thereby promoting senescence. miR-34a targets the phosphatase-1 nuclear targeting subunit (PNUTS), leading to increased DNA damage and the induction of senescence
